# ABI1, protein phosphatase 2C 56 (Arabidopsis thaliana)

Lipid-related gene in the LIPID MAPS Proteome Database (LMP011132). Gene ID 828714. UniProt P49597.

Synonyms: ABA INSENSITIVE 1; ABI1; AtABI1; F20B18.190; F20B18_190; PROTEIN PHOSPHATASE 2C ABI1
Alternate names: protein phosphatase 2C 56
EC Number: 3.1.3.16
Summary: Involved in abscisic acid (ABA) signal transduction. Negative regulator of ABA promotion of stomatal closure.
Biophysicochemical Properties: pH dependence: Optimum pH is 8. {ECO:0000269 PubMed:9537523};
Catalytic Activity: [a protein]-serine/threonine phosphate + H(2)O = [a protein]-serine/threonine + phosphate. {ECO:0000269 PubMed:10645425, ECO:0000269 PubMed:8898906, ECO:0000269 PubMed:9537523}.
Cofactor: Name=Mg(2+); Xref=ChEBI:CHEBI:18420; Evidence={ECO:0000269 PubMed:8898906, ECO:0000269 PubMed:9537523}; Name=Mn(2+); Xref=ChEBI:CHEBI:29035; Evidence={ECO:0000269 PubMed:8898906, ECO:0000269 PubMed:9537523}; Note=Binds 2 magnesium or manganese ions per subunit. {ECO:0000269 PubMed:8898906, ECO:0000269 PubMed:9537523};
Enzyme Regulation: Phosphatase activity repressed by oxidized GPX3 and phosphatidic acid (PA). PA is produced by PLD alpha 1 in response to ABA. Repressed by PYR/PYL/RCAR ABA receptors in an ABA-dependent manner. {ECO:0000269 PubMed:15197253, ECO:0000269 PubMed:16614222, ECO:0000269 PubMed:19407142, ECO:0000269 PubMed:19769575}.
Function: Key component and repressor of the abscisic acid (ABA) signaling pathway that regulates numerous ABA responses, such as stomatal closure, osmotic water permeability of the plasma membrane (Pos), drought-induced resistance and rhizogenesis, response to glucose, high light stress, seed germination and inhibition of vegetative growth. During the stomatal closure regulation, modulates the inward calcium-channel permeability as well as the actin reorganization in guard cells in response to ABA. Involved in the resistance to the bacterial pathogen Pseudomonas syringae pv. tomato. Controls negatively fibrillin expression that is involved in mediating ABA-induced photoprotection. May be involved in ABA content regulation. Plays a role in the Pro accumulation in response to reduced water availability (low water potential). Required for the ABA negative regulation of the ethylene-induced hyponastic growth. Involved in acquired thermotolerance of root growth and seedling survival. Activates/represses SRK2E/OST1 in response to ABA-dependent stimuli, especially in stomata closure regulation involving SLAC1. {ECO:0000269 PubMed:10488243, ECO:0000269 PubMed:10521520, ECO:0000269 PubMed:10645425, ECO:0000269 PubMed:10872217, ECO:0000269 PubMed:10950871, ECO:0000269 PubMed:11208021, ECO:0000269 PubMed:11289613, ECO:0000269 PubMed:11587514, ECO:0000269 PubMed:11701885, ECO:0000269 PubMed:11707572, ECO:0000269 PubMed:12047634, ECO:0000269 PubMed:12065416, ECO:0000269 PubMed:12194854, ECO:0000269 PubMed:12228349, ECO:0000269 PubMed:12232124, ECO:0000269 PubMed:12232276, ECO:0000269 PubMed:12432076, ECO:0000269 PubMed:12609042, ECO:0000269 PubMed:12713537, ECO:0000269 PubMed:14576281, ECO:0000269 PubMed:14596925, ECO:0000269 PubMed:15144382, ECO:0000269 PubMed:15197253, ECO:0000269 PubMed:15618419, ECO:0000269 PubMed:15923322, ECO:0000269 PubMed:16339784, ECO:0000269 PubMed:16365038, ECO:0000269 PubMed:16571665, ECO:0000269 PubMed:16614222, ECO:0000269 PubMed:16652949, ECO:0000269 PubMed:16798945, ECO:0000269 PubMed:17158582, ECO:0000269 PubMed:17304219, ECO:0000269 PubMed:18298671, ECO:0000269 PubMed:1834244, ECO:0000269 PubMed:19955405, ECO:0000269 PubMed:7568166, ECO:0000269 PubMed:8492808, ECO:0000269 PubMed:8771791, ECO:0000269 PubMed:8898906, ECO:0000269 PubMed:9090884, ECO:0000269 PubMed:9108297, ECO:0000269 PubMed:9161030, ECO:0000269 PubMed:9165752, ECO:0000269 PubMed:9263461, ECO:0000269 PubMed:9276963, ECO:0000269 PubMed:9351242, ECO:0000269 PubMed:9448270, ECO:0000269 Ref.8}.
Induction: Repressed by MYB44. Induced by low temperature, drought, high salt, ABA and ethylene. {ECO:0000269 PubMed:11439132, ECO:0000269 PubMed:14731256, ECO:0000269 PubMed:16339800, ECO:0000269 PubMed:16998070, ECO:0000269 PubMed:17158582, ECO:0000269 PubMed:18162593}.
Similarity: Belongs to the PP2C family. {ECO:0000305}.
Similarity: Contains 1 PP2C-like domain. {ECO:0000305}.
Subcellular Location: Nucleus. Cytoplasm. Cell membrane; Peripheral membrane protein. Note=Associated to the plasma membrane when in complex with PA, subsequently to ABA signaling.
Subunit: Interacts with ATHB-6, CIPK15/PKS3, GPX3, SRK2E/OST1, SRK2D, SRK2I, SCAR1, SCAR2, SCAR3 and SCARL. Binds to the PA released by the phospholipase D alpha 1 (PLDALPHA1) in response to ABA during the stomatal closure regulation. Interacts with ABA- bounded PYR1, PYL1, PYL2, PYL3, PYL4, PYL5, PYL6, PYL7, PYL8, PYL9, PYL10, and with free PYL2, PYL3 and PYL4. Binds to RPL12B, CPK21 and CPK23. {ECO:0000269 PubMed:12065416, ECO:0000269 PubMed:12194854, ECO:0000269 PubMed:15197253, ECO:0000269 PubMed:16365038, ECO:0000269 PubMed:16614222, ECO:0000269 PubMed:16998070, ECO:0000269 PubMed:17267444, ECO:0000269 PubMed:19407142, ECO:0000269 PubMed:19407143, ECO:0000269 PubMed:19769575, ECO:0000269 PubMed:19855379, ECO:0000269 PubMed:19874541, ECO:0000269 PubMed:19893533, ECO:0000269 PubMed:19933100, ECO:0000269 PubMed:19955405, ECO:0000269 PubMed:20385816}.
Tissue Specificity: Expressed in seeds and seedlings. In roots, confined to lateral root caps and columella cells. {ECO:0000269 PubMed:16339800, ECO:0000269 PubMed:18298671}.
KEGG pathways: Plant hormone signal transduction
GO function: metal ion binding (IEA); protein kinase binding (IPI); protein serine/threonine phosphatase activity (IDA)
GO process: abscisic acid-activated signaling pathway (IEA); negative regulation of abscisic acid-activated signaling pathway (IGI); protein dephosphorylation (IEA); regulation of abscisic acid-activated signaling pathway (IMP); regulation of stomatal movement (IMP); response to abscisic acid (IMP); response to cold (IMP); response to heat (IMP)
GO component: cytoplasm (IEA); nucleus (IDA); plasma membrane (IEA)
Domains: Protein phosphatase 2C; Protein phosphatase 2C (PP2C)-like domain; Protein phosphatase 2C, manganese/magnesium aspartate binding site